LPCAT1: innate immunity interactions
Curated in InnateDB. Organism: Homo sapiens.

- ADRB2 physically associates with LPCAT1 (physical association). affinity chromatography technology, epithelial cell, embryonic kidney cell line, PMID 23798571